EXT1
Type: protein
Organism: Homo sapiens
Identifier: Q16394
Protein name: Exostosin-1

Targets:
EXT1 up-regulates the activity of BMP4 (indirect). PMID 24860992
EXT1 up-regulates the activity of WNT8A (indirect). PMID 24860992
EXT1 up-regulates the activity of WNT8B (indirect). PMID 24860992
EXT1 is a component of EXT1/EXT2 (complex). PMID 11518722